Organism: Homo sapiens

Receptors in cell-cell communication lists:
- MLNR (Motilin receptor): listed by CellPhoneDB (via LIANA), CellPhoneDB v5, CellTalkDB, Cellinker (via LIANA), ConnectomeDB2025, Guide to Pharmacology (via LIANA), HPMR (via LIANA), LIANA consensus, LRdb, NicheNet v1, NicheNet v2, OmniPath ligrecextra, Pavlicev 2017, Qiao 2014, Ramilowski 2015, connectomeDB2020, iTALK; ligand-receptor; secreted ligand; literature supported; stimulation; PMID 10381885, 15677347, 11461914, 11781320, 16531413, 11259768, 12054506, 36921049

Ligand: MLN
Protein name: Promotilin